Reaction: Acetyl-CoA + Benzyl alcohol <-> Coenzyme A + Benzyl acetate (SABIO-RK)
KEGG Reaction: R10473
MetaNetX Reaction: MNXR113811
Rhea Reaction: 36150 36147 36149 36148
MetaCyc Reaction: RXN-6762

Clarkia breweri: acetyl-CoA-benzylalcohol acetyltransferase (EC 2.3.1.224).
  - Acetyl-CoA + Benzyl alcohol => Coenzyme A + Benzyl acetate; rate law Michaelis-Menten; recombinant; pH 7.5, 30 °C; concentration(Acetyl-CoA) 0.0001 M, Km(Benzyl alcohol) 0.00024 M, specific enz. activity 5.56e-07 katal g^-1, concentration(Benzyl alcohol) 0 to 0.001 M
  - Benzyl alcohol + Acetyl-CoA => Benzyl acetate + Coenzyme A; rate law Michaelis-Menten; recombinant; pH 7.5, 30 °C; Km(Benzyl alcohol) 0.00012 M, specific enz. activity 6.83e-07 katal g^-1, concentration(Acetyl-CoA) 0.0001 M, concentration(Benzyl alcohol) 0 to 0.001 M
  - Acetyl-CoA + Benzyl alcohol => Benzyl acetate + Coenzyme A; rate law Michaelis-Menten; pH 7.5, 30 °C; Km(Benzyl alcohol) 0.00014 M, concentration(Benzyl alcohol) 0 to 0.001 M, concentration(Acetyl-CoA) 0.0001 M
  - Benzyl alcohol + Acetyl-CoA => Coenzyme A + Benzyl acetate; rate law Michaelis-Menten; recombinant; pH 7.5, 30 °C; Km(Acetyl-CoA) 2.4e-05 M, concentration(Acetyl-CoA) 0 to 0.0001 M, concentration(Benzyl alcohol) 0.001 M
Clarkia breweri: acetyl-CoA-benzylalcohol acetyltransferase (EC 2.3.1.224), Q8GT21. Source: Characterization of an acyltransferase capable of synthesizing benzylbenzoate and other volatile esters in flowers and damaged leaves of Clarkia breweri (PMID 12226525).
  - Acetyl-CoA + Benzyl alcohol => Benzyl acetate + Coenzyme A; tissue flower; rate law Michaelis-Menten; recombinant; pH 7.7, 22 °C; kcat/Km(Acetyl-CoA) 2.15e+10 M^-1 s^-1, kcat 17.5 s^-1, Km(Acetyl-CoA) 0.000818 M
Clarkia concinna: acetyl-CoA-benzylalcohol acetyltransferase (EC 2.3.1.224).
  - Acetyl-CoA + Benzyl alcohol => Benzyl acetate + Coenzyme A; rate law Michaelis-Menten; recombinant; pH 7.5, 30 °C; concentration(Benzyl alcohol) 0 to 0.001 M, specific enz. activity 4.62e-07 katal g^-1, Km(Benzyl alcohol) 0.00012 M, concentration(Acetyl-CoA) 0.0001 M
Clarkia concinna: acetyl-CoA-benzylalcohol acetyltransferase (EC 2.3.1.224), BEAT3 (Q9SQ00). Source: Characterization of benzylalcohol acetyltransferases in scented and non-scented Clarkia species (PMID 10588064).
  - Benzyl alcohol + Acetyl-CoA => Benzyl acetate + Coenzyme A; tissue petal
  values for wildtype CcBEAT1, pH 7.5, 30.0 °C: Km(Benzyl alcohol) 0.00012 M
  values for wildtype CcBEAT2, pH 7.5, 30.0 °C: Km(Benzyl alcohol) 0.00034 M
Clarkia concinna: acetyl-CoA-benzylalcohol acetyltransferase (EC 2.3.1.224), BEAT2 (Q9SQ01). Source: Characterization of benzylalcohol acetyltransferases in scented and non-scented Clarkia species (PMID 10588064).
  - Acetyl-CoA + Benzyl alcohol => Benzyl acetate + Coenzyme A; tissue petal; rate law Michaelis-Menten; recombinant; pH 7.5, 30 °C; concentration(Benzyl alcohol) 0 to 0.001 M, specific enz. activity 9.5e-08 katal g^-1, Km(Benzyl alcohol) 0.00034 M, concentration(Acetyl-CoA) 0.0001 M
Also curated for: Clarkia breweri EC 2.3.1.224 acetyl-CoA-benzylalcohol acetyltransferase (PMID 10588064).